Reaction: reduced [NADPH--hemoprotein reductase] (MNXM1090405) + (-)-tabersonine (MNXM728250) + O2 (MNXM735438) = oxidized [NADPH--hemoprotein reductase] (MNXM1090406) + 16-hydroxytabersonine (MNXM1371328) + H2O (WATER)
Not balanced or not checked.

The same reaction in each source database:
- Rhea: (-)-tabersonine + reduced [NADPH--hemoprotein reductase] + O2 = 16-hydroxytabersonine + oxidized [NADPH--hemoprotein reductase] + H2O + H(+)

Names: tabersonine 16-hydroxylase
EC numbers: 1.14.14.103 (tabersonine 16-hydroxylase)
Source identifiers: Rhea 14133
MetaNetX MNXR165649
